Compound: Funtumine
KEGG compound C10806

## Properties
* Formula: C21H35NO
* Exact mass: 317.2719
* Mol weight: 317.51

## Classification
* Phytochemical compounds > Alkaloids > Alkaloids derived by amination reactions > Steroid alkaloids

## Cross-references
* CAS: 474-45-3
* PubChem: 12989
* ChEBI: 5193
* KNApSAcK: C00002249
* J-GLOBAL: J12.033B
